# GTPase IMAP family member 4
KEGG ortholog K27761
Symbol: GIMAP4

[Genes in model organisms]
  Homo sapiens (human): GIMAP4
  Mus musculus (house mouse): Gimap4
  Rattus norvegicus (rat): Gimap4
